# MUC5B
Organism: Homo sapiens

Complexes listed under this subunit:
1. MUC5B x6 [PDB; PDB:8oes, PDB:8oer]